paspaline synthase
KEGG ortholog K18387
Symbol: PAXB, ATMB, LTMB

Reactions catalysed:
- 10,11-Epoxy-3-geranylgeranylindole <=> Emindole SB (R10352)
- 14,15-Epoxyemindole SB <=> Paspaline (R10353)

Pathways:
- Indole diterpene alkaloid biosynthesis (map00403)
- Metabolic pathways (map01100)
- Biosynthesis of secondary metabolites (map01110)

Modules:
- Paspaline biosynthesis, geranylgeranyl-PP + indoleglycerol phosphate => paspaline (M00661)

References:
- Nicholson MJ et al. Identification of two aflatrem biosynthesis gene loci in Aspergillus flavus and metabolic engineering of Penicillium paxilli to elucidate their function. Appl Environ Microbiol 75:7469-81 (2009) doi:10.1128/AEM.02146-08
- Saikia S et al. Four gene products are required for the fungal synthesis of the indole-diterpene, paspaline. FEBS Lett 580:1625-30 (2006) doi:10.1016/j.febslet.2006.02.008
- Tagami K et al. Reconstitution of biosynthetic machinery for indole-diterpene paxilline in Aspergillus oryzae. J Am Chem Soc 135:1260-3 (2013) doi:10.1021/ja3116636
